EC 1.5.3.15: N8-acetylspermidine oxidase (propane-1,3-diamine-forming) (BRENDA)

Protein:
- Acanthamoeba culbertsoni [Shukla 1992]

Natural substrates and products:
- N8-acetylspermidine + O2 + H2O -> 1,3-diaminopropanal + H2O2 + ? (the enzyme could be involved in the biosynthesis of diaminopropane which is present inlarge quantities in this amoeba); Acanthamoeba culbertsoni [Shukla 1992]

Substrates and products:
- no activity with diaminopropane, putrescine, cadaverine, diaminohexane, norspermidine, spermine and spermidine. Absence of monoamine oxidase activity; Acanthamoeba culbertsoni [Shukla 1992]
- N1,N12-diacetylspermine + O2 + H2O -> 1,3-diaminopropane + H2O2 + ? (15% of the activity with N8-acetylspermidine); Acanthamoeba culbertsoni [Shukla 1992]
- N1-acetylspermine + O2 + H2O -> 1,3-diaminopropane + H2O2 + ? (40% of the activity with N8-acetylspermidine); Acanthamoeba culbertsoni [Shukla 1992]
- N8-acetylspermidine + O2 + H2O -> 1,3-diaminopropane + H2O2 + ?; Acanthamoeba culbertsoni [Shukla 1992]

Metals and ions:
- MgCl2 (1-10 mM, stimulation); Acanthamoeba culbertsoni [Shukla 1992]

Activators (+):
- spermidine (1 mM, stimulation); Acanthamoeba culbertsoni [Shukla 1992]
- spermine (1 mM, stimulation); Acanthamoeba culbertsoni [Shukla 1992]

Inhibitors (-):
- 1,10-phenanthroline (1 mM, slight inhibition); Acanthamoeba culbertsoni [Shukla 1992]
- 8-hydroxyquinoline (1 mM, slight inhibition); Acanthamoeba culbertsoni [Shukla 1992]
- AgNO3 (0.1-1 mM); Acanthamoeba culbertsoni [Shukla 1992]
- CuSO4 (0.1-1 mM); Acanthamoeba culbertsoni [Shukla 1992]
- diphenyldithiocarbazone (0.001 mM, 58% inhibition); Acanthamoeba culbertsoni [Shukla 1992]
- EDTA (1 mM, slight inhibition); Acanthamoeba culbertsoni [Shukla 1992]
- HgCl2 (0.1-1 mM); Acanthamoeba culbertsoni [Shukla 1992]
- hydroxylamine (0.1 mM, 69% inhibition); Acanthamoeba culbertsoni [Shukla 1992]
- MDL 72527 (0.001 mM, 61.5% inhibition; 0.01 mM, 99% inhibition); Acanthamoeba culbertsoni [Shukla 1992]
- phenylhydrazine (0.1 mM, 95% inhibition); Acanthamoeba culbertsoni [Shukla 1992]
- ZnSO4 (0.1-1 mM); Acanthamoeba culbertsoni [Shukla 1992]

KM:
- 0.105 mM for N8-Acetylspermidine (37°C, pH 8); Acanthamoeba culbertsoni [Shukla 1992]
- 0.338 mM for N1-acetylspermine (37°C, pH 8); Acanthamoeba culbertsoni [Shukla 1992]

Specific activity:
- 4.506 µmol/min/mg; Acanthamoeba culbertsoni [Shukla 1992]

Molecular weight:
- 64000 Da (gel filtration); Acanthamoeba culbertsoni [Shukla 1992]

pH optimum:
- 8 (Tris-HCl buffer); Acanthamoeba culbertsoni [Shukla 1992]

Stability:
- polyamines (spermine, spermidine) at 1-5 mM or Mg2+ at 10 mM confer partial stability on the polyamine oxidase while glycerol or DMSO at 15% concentration confer much higher stability. A combination of glycerol or DMSO together with spermine yielded very good protection on the enzyme with 90% recovery of activity after 30 days; Acanthamoeba culbertsoni [Shukla 1992]

Storage:
- -20°C, 7 days, about 20% loss of activity, crude enzyme; Acanthamoeba culbertsoni [Shukla 1992]
- 4°C, 24 h, 90% loss of activity, crude enzyme; Acanthamoeba culbertsoni [Shukla 1992]

References:
[Shukla 1992] Shukla, O.P.; Müller, S.; Walter, R.D. Polyamine oxidase from Acanthamoeba culbertsoni specific for N8-acetylspermidine. (1992), Mol. Biochem. Parasitol., 51, 91-98.